Relations of Homo sapiens RAPGEF3 in PhosphoSitePlus, through Pathway Commons

RAPGEF3 has its phosphorylation controlled by GRK2 [PMID 26929333].